Left side:
- 2-hydroxy-17beta-estradiol [2-hydroxy-17β-estradiol]: CHEBI:28744; formula C18H24O3, charge 0; SMILES C[C@]12CC[C@@H]3c4cc(O)c(O)cc4CC[C@H]3[C@@H]1CC[C@@H]2O
- UDP-alpha-D-glucuronate [UDP-α-D-glucuronate(3−)]: CHEBI:58052; formula C15H19N2O18P2, charge -3; SMILES O=C([O-])[C@H]1O[C@H](OP(=O)([O-])OP(=O)([O-])OC[C@H]2O[C@@H](n3ccc(=O)[nH]c3=O)[C@H](O)[C@@H]2O)[C@H](O)[C@@H](O)[C@@H]1O
Right side:
- 17beta-estradiol 2-O-(beta-D-glucuronate) [2-hydroxy-17β-estradiol 2-O-(β-D-glucuronide)(1−)]: CHEBI:136933; formula C24H31O9, charge -1; SMILES C[C@]12CC[C@@H]3c4cc(O[C@@H]5O[C@H](C(=O)[O-])[C@@H](O)[C@H](O)[C@H]5O)c(O)cc4CC[C@H]3[C@@H]1CC[C@@H]2O
- UDP [UDP(3−)]: CHEBI:58223; formula C9H11N2O12P2, charge -3; SMILES O=c1ccn([C@@H]2O[C@H](COP(=O)([O-])OP(=O)([O-])[O-])[C@@H](O)[C@H]2O)c(=O)[nH]1
- H(+) [hydron]: CHEBI:15378; formula H, charge 1; SMILES [H+]
Reaction SMILES (left to right): [H][C@@]12CCC3=C(C=C(O)C(O)=C3)[C@@]1([H])CC[C@]1(C)[C@@H](O)CC[C@@]21[H].O=C1C=CN([C@@H]2O[C@H](COP(=O)([O-])OP(=O)([O-])O[C@H]3O[C@H](C(=O)[O-])[C@@H](O)[C@H](O)[C@H]3O)[C@@H](O)[C@H]2O)C(=O)N1>>[H][C@@]12CCC3=C(/C=C(O[C@@H]4O[C@H](C(=O)[O-])[C@@H](O)[C@H](O)[C@H]4O)\C(O)=C/3)[C@@]1([H])CC[C@]1(C)[C@@H](O)CC[C@@]21[H].O=C1C=CN([C@@H]2O[C@H](COP(=O)([O-])OP(=O)([O-])[O-])[C@@H](O)[C@H]2O)C(=O)N1.[H+]
Status: approved, chemically balanced.

Enzymes curated in Swiss-Prot (2 proteins, 2 organisms):
- Homo sapiens (Human): UGT1A8, UDP-glucuronosyltransferase 1A8 (Q9HAW9; physiological direction left-to-right; experimental; PMID:15472229)
- Rattus norvegicus (Rat): Ugt1a8, UDP-glucuronosyltransferase 1A8 (Q64634; physiological direction left-to-right; by similarity)

Literature: PMID:15472229

These participants make up RHEA:53032: 2-hydroxy-17beta-estradiol + UDP-alpha-D-glucuronate = 17beta-estradiol 2-O-(beta-D-glucuronate) + UDP + H(+)
Gene Ontology function: GO:0015020 glucuronosyltransferase activity
Specific form of: alcohol glucuronate acceptor + UDP-alpha-D-glucuronate = a beta-D-glucuronoside + UDP + H(+) (RHEA:63692)
